MNXR162237: Phospholipase D (18:1(9Z)/22:6(4Z,7Z,10Z,13Z,16Z,19Z)) (phosphatidylethanolamine)

Reaction: 1-9-octadecenoyl-2-4,7,10,13,16,19-docosahexaenoyl-sn-glycerol-3-phosphate (MNXM1093560) + ethanolamine (MNXM218) = Phosphatidylethanolamine(18:1(9Z)/22:6(4Z,7Z,10Z,13Z,16Z,19Z)) (MNXM1093884) + H2O (WATER)
Not balanced or not checked.
Compounds:
- 1-9-octadecenoyl-2-4,7,10,13,16,19-docosahexaenoyl-sn-glycerol-3-phosphate (MNXM1093560; biggM:pa1819Z226n3)
- ethanolamine (MNXM218; chebi:57603), C2H8NO, charge 1, SMILES [NH3+]CCO
- Phosphatidylethanolamine(18:1(9Z)/22:6(4Z,7Z,10Z,13Z,16Z,19Z)) (MNXM1093884; biggM:pe1819Z226n3)
- H2O (WATER; mnx:WATER), H2O, charge 0, SMILES [H]O[H]

The same reaction in each source database:
- BiGG PLDPE_OLE_DHA_c (Phospholipase D (18:1(9Z)/22:6(4Z,7Z,10Z,13Z,16Z,19Z)) (phosphatidylethanolamine)): Ethanolamine + H+ + 1-9-octadecenoyl-2-4,7,10,13,16,19-docosahexaenoyl-sn-glycerol-3-phosphate = H2O H2O + Phosphatidylethanolamine(18:1(9Z)/22:6(4Z,7Z,10Z,13Z,16Z,19Z))
